StAR-related lipid transfer protein 7, mitochondrial
KEGG ortholog K24141
Symbol: STARD7

## Genes in model organisms
- Homo sapiens (human): STARD7
- Drosophila melanogaster (fruit fly): CG6565
- Caenorhabditis elegans (nematode): C06H2.2
- Rattus norvegicus (rat): Stard7
